Sphingolipid metabolism in Pongo abelii (Sumatran orangutan) (Pongo pygmaeus abelii)

Class: Lipid metabolism

Member: Sphingosine-1-phosphate lyase 1, gene SGPL1, UniProt Q5R4G0, EC 4.1.2.27
  sphinganine 1-phosphate = hexadecanal + phosphoethanolamine [RHEA:18593]
  sphing-4-enine 1-phosphate = (2E)-hexadecenal + phosphoethanolamine [RHEA:33507]
  Cofactors: pyridoxal 5'-phosphate
  Location: Endoplasmic reticulum membrane; Single-pass type III membrane protein; Cytoplasmic side
  Function: Cleaves phosphorylated sphingoid bases (PSBs), such as sphingosine-1-phosphate, into fatty aldehydes and phosphoethanolamine. Elevates stress-induced ceramide production and apoptosis (By similarity). Required for global lipid homeostasis in liver and cholesterol homeostasis in fibroblasts. Involved in the regulation of pro-inflammatory response and neutrophil trafficking. Modulates neuronal autophagy via phosphoethanolamine production which regulates accumulation of aggregate-prone proteins such as APP (By similarity). Seems to play a role in establishing neuronal contact sites and axonal maintenance (By similarity).
  Evidence for the pathway: by similarity
Member: Serine palmitoyltransferase 1, gene SPTLC1, UniProt Q5R9T5, EC 2.3.1.50
  L-serine + hexadecanoyl-CoA + H(+) => 3-oxosphinganine + CO2 + CoA [RHEA:14761]
  octadecanoyl-CoA + L-serine + H(+) => 3-oxoeicosasphinganine + CO2 + CoA [RHEA:33683]
  tetradecanoyl-CoA + L-serine + H(+) => 3-oxohexadecasphinganine + CO2 + CoA [RHEA:35675]
  dodecanoyl-CoA + L-serine + H(+) => 3-oxotetradecasphinganine + CO2 + CoA [RHEA:35679]
  Cofactors: pyridoxal 5'-phosphate
  Regulation: SPT complex catalytic activity is negatively regulated by ORMDL proteins, including ORMDL3, in the presence of ceramides (By similarity). This mechanism allows to maintain ceramide levels at sufficient concentrations for the production of complex sphingolipids, but which prevents the accumulation of ceramides to levels that trigger apoptosis (By similarity).
  Location: Endoplasmic reticulum membrane; Single-pass membrane protein
